One subsystem of OptFlux repository model iIN800, a genome-scale metabolic model of Saccharomyces cerevisiae S288C: 20 reactions and 12 genes.

reaction | equation | compartment | EC | gene rule | PMID
Alpha-glucosidase MAL12 | maltose_C12H22O11 -> 2 alpha-D-glucose_C6H12O6 | cytosol | 3.2.1.20 | MAL12 [YGR292W] | -
Alpha-glucosidase MAL32 | maltose_C12H22O11 -> 2 alpha-D-glucose_C6H12O6 | cytosol | 3.2.1.20 | MAL32 [YBR299W] | -
Alpha-glucosidase | maltose_C12H22O11 -> 2 alpha-D-glucose_C6H12O6 | cytosol | 3.2.1.20 | IMA3 [YIL172C] | -
Probable alpha-glucosidase FSP2 | maltose_C12H22O11 -> 2 alpha-D-glucose_C6H12O6 | cytosol | 3.2.1.20 | IMA1 [YGR287C] | -
Probable alpha-glucosidase FSP2 | 6-O-(alpha-D-Galactopyranosyl)-D-glucopyranose_C12H22O11 -> D-galactose_C6H12O6 + alpha-D-glucose_C6H12O6 | cytosol | 3.2.1.20 | IMA4 [YJL221C] | -
Galactokinase | ATP_C10H16N5O13P3 + D-galactose_C6H12O6 -> ADP_C10H15N5O10P2 + D-galactose 1-phosphate_C6H13O9P | cytosol | 2.7.1.6 | GAL1 [YBR020W] | -
Galactose-1-phosphate uridylyltransferase | UDP-glucose_C15H24N2O17P2 + D-galactose 1-phosphate_C6H13O9P <-> D-glucose 1-phosphate_C6H13O9P + UDP-D-galactose_C15H24N2O17P2 | cytosol | 2.7.7.12 | GAL7 [YBR018C] | -
Probable UTP--glucose-1-phosphate uridylyltransferase | D-glucose 1-phosphate_C6H13O9P + UTP_C9H15N2O15P3 <-> UDP-glucose_C15H24N2O17P2 + diphosphate_H4O7P2 | cytosol | 2.7.7.9 | YHL012W | -
Galactose-1-phosphate uridylyltransferase | UTP_C9H15N2O15P3 + D-galactose 1-phosphate_C6H13O9P <-> UDP-D-galactose_C15H24N2O17P2 + diphosphate_H4O7P2 | cytosol | 2.7.7.12 | GAL7 [YBR018C] | -
UTP--glucose-1-phosphate uridylyltransferase | D-glucose 1-phosphate_C6H13O9P + UTP_C9H15N2O15P3 <-> UDP-glucose_C15H24N2O17P2 + diphosphate_H4O7P2 | cytosol | 2.7.7.9 | UGP1 [YKL035W] | -
UDP-glucose 4-epimerase | UDP-D-galactose_C15H24N2O17P2 <-> UDP-glucose_C15H24N2O17P2 | cytosol | 5.1.3.2 | GAL10 [YBR019C] | -
Alpha-galactosidase | 1-alpha-D-galactosyl-myo-inositol_C12H22O11 <-> myo-inositol_C6H12O6 + D-galactose_C6H12O6 | cytosol | 3.2.1.22 | YBR184W | -
Alpha-galactosidase | epimelibiose_C12H22O11 <-> D-galactose_C6H12O6 + alpha-D-mannose_C6H12O6 | cytosol | 3.2.1.22 | YBR184W | -
Alpha-galactosidase | 3-O-beta-D-galactosyl-sn-glycerol_C9H18O8 <-> glycerol_C3H8O3 + D-galactose_C6H12O6 | cytosol | 3.2.1.22 | YBR184W | -
Alpha-galactosidase | melibiitol_C12H24O11 <-> D-sorbitol_C6H14O6 + D-galactose_C6H12O6 | cytosol | 3.2.1.22 | YBR184W | -
Probable alpha-glucosidase FSP2 | maltose_C12H22O11 -> 2 alpha-D-glucose_C6H12O6 | cytosol | 3.2.1.20 | IMA4 [YJL221C] | -
Probable alpha-glucosidase YJL216C | maltose_C12H22O11 -> 2 alpha-D-glucose_C6H12O6 | cytosol | 3.2.1.20 | IMA5 [YJL216C] | -
Alpha-galactosidase | melibiose_C12H22O11 -> D-galactose_C6H12O6 + alpha-D-glucose_C6H12O6 | cytosol | 3.2.1.22 | YBR184W | -
Alpha-galactosidase | alpha-D-fucosides_C6H11O5R -> D-galactose_C6H12O6 + alpha-D-glucose_C6H12O6 | cytosol | 3.2.1.22 | YBR184W | -
Alpha-galactosidase | raffinose_C18H32O16 -> sucrose_C12H22O11 + D-galactose_C6H12O6 | cytosol | 3.2.1.22 | YBR184W | -

Genes: MAL12, MAL32, IMA3, GAL7, YHL012W, GAL1, IMA1, IMA4, IMA5, GAL10, YBR184W, UGP1

Subsystem: Galactose metabolism